MNXR149159: Hydroxycinnamoyl-CoA:anthocyanidin 3,5-diglucoside 5-O-glucoside-6'''-O-hydroxycinnamoyltransferase

Reaction: (S)-3-hydroxy-3-phenylpropanoyl-CoA + an anthocyanidin 3,5-di-O-beta-D-glucoside = CoA + Anthocyanidin 3-glucoside-5-hydroxycinnamoylglucoside
Not balanced or not checked.
Compounds:
- (S)-3-hydroxy-3-phenylpropanoyl-CoA (MNXM1363452; metacycM:CPD-513), C30H40N7O18P3S, charge -4, SMILES CC(C)(COP(=O)([O-])OP(=O)([O-])OC[C@H]1O[C@@H](N2C=NC3=C2N=CN=C3N)[C@H](O)[C@@H]1OP(=O)([O-])[O-])[C@@H](O)C(=O)NCCC(=O)NCCSC(=O)C[C@H](O)C1=CC=CC=C1
- an anthocyanidin 3,5-di-O-beta-D-glucoside (MNXM739552; chebi:57503), C27H28O15*2, charge 0, SMILES [*]C1=CC(C2=[O+]C3=C(C=C2O[C@@H]2O[C@H](CO)[C@@H](O)[C@H](O)[C@H]2O)C(O[C@@H]2O[C@H](CO)[C@@H](O)[C@H](O)[C@H]2O)=CC([O-])=C3)=CC([*])=C1O
- CoA (MNXM727276; chebi:57287), C21H32N7O16P3S, charge -4, SMILES CC(C)(COP(=O)([O-])OP(=O)([O-])OC[C@H]1O[C@@H](N2C=NC3=C2N=CN=C3N)[C@H](O)[C@@H]1OP(=O)([O-])[O-])[C@@H](O)C(=O)NCCC(=O)NCCS
- Anthocyanidin 3-glucoside-5-hydroxycinnamoylglucoside (MNXM739555; seedM:cpd12863), C36H29O15*8, charge 1, SMILES [*]C1=C([*])C([*])=C(C2=[O+]C3=C([*])C([*])=C([*])C(O[C@@H]4O[C@H](COC(=O)/C=C/C5=CC=C(O)C=C5)[C@@H](O)[C@H](O)[C@H]4O)=C3C=C2O[C@@H]2O[C@H](CO)[C@@H](O)[C@H](O)[C@H]2O)C([*])=C1[*]
EC numbers: 2.3.1.153 (anthocyanin 5-(6'''-hydroxycinnamoyltransferase))

The same reaction in each source database:
- ModelSEED rxn06868 (Hydroxycinnamoyl-CoA:anthocyanidin 3,5-diglucoside 5-O-glucoside-6'''-O-hydroxycinnamoyltransferase; 5-O-glucoside-6'''-O-hydroxycinnamoyltransferase; Hydroxycinnamoyl-CoA:anthocyanidin 3,5-diglucoside; R05163; anthocyanin 5-aromatic acyltransferase; hydroxycinnamoyl-CoA:anthocyanidin 3,5-diglucoside 5-O-glucoside-6'''-O-hydroxycinnamoyltransferase): Anthocyanidin-3,5-diglucoside + Hydroxycinnamoyl-CoA = CoA + Anthocyanidin 3-glucoside-5-hydroxycinnamoylglucoside
